Organism: Arabidopsis thaliana

Ligands in cell-cell communication lists:
- SEC10: listed by PlantPhoneDB; from STRING; from interactome2.0
- SEC15B (Exocyst complex component SEC15B): listed by PlantPhoneDB; from STRING
- SEC5A (Exocyst complex component SEC5A): listed by PlantPhoneDB; from STRING

Receptor: RABE1e